Text mining of the figure suggests these Homo sapiens genes: FER

Caption: Co-expression network between Grade B miRNAs and target mRNAs. Nodes and edges have the same meaning as Grade A network. Besides, the yellow dots are the eight mRNAs included in the HIF-1 signaling pathway. The red circles indicate the upstream miRNAs of the eight mRNAs.
Paper: Expression and regulatory network of miRNAs in head and neck squamous cell carcinoma. Lei Zhao, et al. Transl Cancer Res. 2020 Aug;9(8):4607-4617. PMC8797951, SF2
Pathway figure: Expression and regulatory network of miRNAs in head and neck squamous cell carcinoma
